SCG2 (Homo sapiens): relations recorded in Comparative Toxicogenomics Database
This database curates links between chemicals and genes. Its gene-to-gene pairs are inferred by rule, often only because both genes are linked to the same chemical, so the cited papers may not show a direct effect.

SCG2 has its expression controlled by NOG [PMID 27188386].
SCG2 is affected by 2,2',5,5'-tetrachlorobiphenyl [PMID 36804509]; 3-isobutyl-1-methyl-7H-xanthine [PMID 9473216]; 5-aza-2'-deoxycytidine [PMID 23300844]; 5-fluorouracil [PMID 15352031, 24737281]; 8-Br-cAMP [PMID 22079614]; Arsenic Trioxide [PMID 26705709]; N(alpha)-methyl-L-tryptophan [PMID 31054353]; aflatoxin B1 [PMID 27153756]; all-trans-retinoic acid [PMID 23724009]; benzo[a]pyrene [PMID 27901495]; bisphenol A [PMID 31601247, 32387340]; cadmium atom [PMID 21694771]; cisplatin [PMID 23300844, 27392435]; dorsomorphin [PMID 27188386]; doxorubicin [PMID 29803840]; lead(0) [PMID 28903495]; methylparaben [PMID 31745603]; nickel atom [PMID 24768652, 25583101]; nickel sulfate [PMID 22714537]; paraquat [PMID 29454966]; propanal [PMID 26079696]; rotenone [PMID 29955902]; sodium arsenite [PMID 22714537]; temozolomide [PMID 31758290]; thapsigargin [PMID 22378314].
SCG2 is affected by trichostatin A [PMID 24935251]; tungsten molecular entity [PMID 28666766]; valproic acid [PMID 25979313, 26272509, 27188386]; wortmannin [PMID 9473216].